Relations of Homo sapiens 5-guanidino-2-oxopentanoic acid in Recon X, through Pathway Commons
These relations were computed from reaction records, so a cited paper may support only one of the underlying steps.

5-guanidino-2-oxopentanoic acid is produced from D-argininium(1+) [PMID 8103425, 9153402].